Er-alpha-p53-hdm2 complex

Organism: Homo sapiens

Subunits:
Estrogen receptor (ESR1, UniProt P03372). Nuclear hormone receptor. The steroid hormones and their receptors are involved in the regulation of eukaryotic gene expression and affect cellular proliferation and differentiation in target tissues. Can activate the transcriptional activity of TFF1
E3 ubiquitin-protein ligase Mdm2 (MDM2, UniProt Q00987), EC 2.3.2.27. E3 ubiquitin-protein ligase that mediates ubiquitination of p53/TP53, leading to its degradation by the proteasome. Inhibits p53/TP53- and p73/TP73-mediated cell cycle arrest and apoptosis by binding its transcriptional activation domain. Also acts as a ubiquitin ligase E3 toward itself and ARRB1. Permits the nuclear export of p53/TP53. Promotes proteasome-dependent ubiquitin-independent degradation of retinoblastoma RB1 protein. Inhibits DAXX-mediated apoptosis by inducing its ubiquitination and degradation. Component of the TRIM28/KAP1-MDM2-p53/TP53 complex involved in stabilizing p53/TP53. Also component of the TRIM28/KAP1-ERBB4-MDM2 complex which links growth factor and DNA damage response pathways. Mediates ubiquitination and subsequent proteasome degradation of DYRK2 in nucleus. Ubiquitinates IGF1R and SNAI1 and promotes them to proteasomal degradation (PubMed:12821780, PubMed:15053880, PubMed:15195100, PubMed:15632057, PubMed:16337594, PubMed:17290220, PubMed:19098711, PubMed:19219073, PubMed:19837670, PubMed:19965871, PubMed:20173098, PubMed:20385133, PubMed:20858735, PubMed:22128911). Ubiquitinates DCX, leading to DCX degradation and reduction of the dendritic spine density of olfactory bulb granule cells (By similarity). Ubiquitinates DLG4, leading to proteasomal degradation of DLG4 which is required for AMPA receptor endocytosis (By similarity).
Cellular tumor antigen p53 (TP53, UniProt P04637). Acts as a tumor suppressor in many tumor types; induces growth arrest or apoptosis depending on the physiological circumstances and cell type. Involved in cell cycle regulation as a trans-activator that acts to negatively regulate cell division by controlling a set of genes required for this process. One of the activated genes is an inhibitor of cyclin-dependent kinases. Apoptosis induction seems to be mediated either by stimulation of BAX and FAS antigen expression, or by repression of Bcl-2 expression. In cooperation with mitochondrial PPIF is involved in activating oxidative stress-induced necrosis; the function is largely independent of transcription. Induces the transcription of long intergenic non-coding RNA p21 (lincRNA-p21) and lincRNA-Mkln1. LincRNA-p21 participates in TP53-dependent transcriptional repression leading to apoptosis and seem to have to effect on cell-cycle regulation. Implicated in Notch signaling cross-over. Prevents CDK7 kinase activity when associated to CAK complex in response to DNA damage, thus stopping cell cycle progression. Isoform 2 enhances the transactivation activity of isoform 1 from some but not all TP53-inducible promoters. Isoform 4 suppresses transactivation activity and impairs growth suppression mediated by isoform 1. Isoform 7 inhibits isoform 1-mediated apoptosis. Regulates the circadian clock by repressing CLOCK-ARNTL/BMAL1-mediated transcriptional activation of PER2 (PubMed:24051492).